Variant: ISPD deficiency
KEGG variant 729920v1, Homo sapiens
Type: Loss of function
Gene: CRPPA  CDP-L-ribitol pyrophosphorylase A

[Variations]
* mutations; OmimVar: 614631

[Networks]
* O-Glycan biosynthesis (nt06013)

[Diseases]
* Muscular dystrophy-dystroglycanopathy type C (H01959)

[References]
* Roscioli T et al. Mutations in ISPD cause Walker-Warburg syndrome and defective glycosylation of alpha-dystroglycan. Nat Genet 44:581-5 (2012) doi:10.1038/ng.2253
